Possible Homo sapiens genes, matched automatically to the figure's text: NLRP6, AHR

Caption: Chart of metabolic pathways with highlighted examples of microbiome-derived or -modulated pathways involved in modulation of the immune response. (ILCs) Innate lymphoid cells; (IELs) intraepithelial lymphocytes. The pathway map was obtained from the Kyoto Encyclopedia of Genes and Genomes (KEGG; http://www.kegg.jp/pathway/map01100) (; ).
Paper: Metabolites: messengers between the microbiota and the immune system. Maayan Levy, et al. Genes Dev. 2016 Jul 15;30(14):1589-1597. PMC4973288, F1
Pathway figure: Chart of metabolic pathways with highlighted examples of microbiome-derived or -modulated pathways involved in modulation of the immune response
